Pathway: tetrahydrofolate interconversion
Organism: Chloroherpeton thalassium (strain ATCC 35110 / GB-78)

Class: One-carbon metabolism

Member: Bifunctional protein FolD, gene folD (Ctha_0449), UniProt B3QUL4, EC 1.5.1.5, 3.5.4.9
  (6R)-5,10-methylene-5,6,7,8-tetrahydrofolate + NADP(+) = (6R)-5,10-methenyltetrahydrofolate + NADPH [RHEA:22812]
  (6R)-5,10-methenyltetrahydrofolate + H2O = (6R)-10-formyltetrahydrofolate + H(+) [RHEA:23700]
  Function: Catalyzes the oxidation of 5,10-methylenetetrahydrofolate to 5,10-methenyltetrahydrofolate and then the hydrolysis of 5,10-methenyltetrahydrofolate to 10-formyltetrahydrofolate.
  Evidence for the pathway: by sequence model
Member: Serine hydroxymethyltransferase, gene glyA (Ctha_1957), UniProt B3QUG2, EC 2.1.2.1
  (6R)-5,10-methylene-5,6,7,8-tetrahydrofolate + glycine + H2O = (6S)-5,6,7,8-tetrahydrofolate + L-serine [RHEA:15481]
  Cofactors: pyridoxal 5'-phosphate
  Location: Cytoplasm
  Function: Catalyzes the reversible interconversion of serine and glycine with tetrahydrofolate (THF) serving as the one-carbon carrier. This reaction serves as the major source of one-carbon groups required for the biosynthesis of purines, thymidylate, methionine, and other important biomolecules. Also exhibits THF-independent aldolase activity toward beta-hydroxyamino acids, producing glycine and aldehydes, via a retro-aldol mechanism.
  Evidence for the pathway: by sequence model
